olfm1a (ZFIN:ZDB-GENE-040718-194)
GO-CAM causal activity model. Organism: Danio rerio.

Annotated activities:
- olfm1a acts causally upstream of or within retina development in camera-type eye [PMID 18667622]
- olfm1a acts causally upstream of or within axonogenesis [PMID 18667622]
- olfm1a has no recorded molecular function [GO_REF:0000015]